Category: VACTERL Association With Hydrocephalus
Organism: Homo sapiens
Source: DisGeNet, disease

Members (3):
FANCB, PTEN, ZIC3